FAS-FADD-CASP10 complex

Organism: Homo sapiens

Subunits:
Caspase-10 (CASP10, UniProt Q92851), EC 3.4.22.63. Involved in the activation cascade of caspases responsible for apoptosis execution. Recruited to both Fas- and TNFR-1 receptors in a FADD dependent manner. May participate in the granzyme B apoptotic pathways. Cleaves and activates caspase-3, -4, -6, -7, -8, and -9. Hydrolyzes the small- molecule substrates, Tyr-Val-Ala-Asp-|-AMC and Asp-Glu-Val-Asp-|-AMC.
FAS-associated death domain protein (FADD, UniProt Q13158). Apoptotic adaptor molecule that recruits caspase-8 or caspase-10 to the activated Fas (CD95) or TNFR-1 receptors. The resulting aggregate called the death-inducing signaling complex (DISC) performs caspase-8 proteolytic activation. Active caspase-8 initiates the subsequent cascade of caspases mediating apoptosis. Involved in interferon-mediated antiviral immune response, playing a role in the positive regulation of interferon signaling.
Tumor necrosis factor receptor superfamily member 6 (FAS, UniProt P25445). Receptor for TNFSF6/FASLG. The adapter molecule FADD recruits caspase-8 to the activated receptor. The resulting death-inducing signaling complex (DISC) performs caspase-8 proteolytic activation which initiates the subsequent cascade of caspases (aspartate-specific cysteine proteases) mediating apoptosis. FAS-mediated apoptosis may have a role in the induction of peripheral tolerance, in the antigen-stimulated suicide of mature T-cells, or both. The secreted isoforms 2 to 6 block apoptosis (in vitro).